Relations of Homo sapiens DCHS1 in Comparative Toxicogenomics Database, through Pathway Commons
Pathway Commons computed the links between genes from records about chemicals. Many just mean that two genes share a chemical or a treatment in the cited papers.

DCHS1 has its expression controlled by NOG [PMID 27188386].
DCHS1 is affected by 17beta-estradiol [PMID 17404688, 20660070]; 2,2',4,4'-Tetrabromodiphenyl ether [PMID 31675489]; 2,4,6-tribromophenol [PMID 31675489]; 3,3',5,5'-tetrabromobisphenol A [PMID 31675489]; 4,4'-sulfonyldiphenol [PMID 27685785]; 5-aza-2'-deoxycytidine [PMID 19194470]; N(alpha)-methyl-L-tryptophan [PMID 31054353]; S-(1,2-dichlorovinyl)-L-cysteine [PMID 35811015]; aristolochic acid A [PMID 33212167]; benzo[a]pyrene [PMID 27901495]; bisphenol A [PMID 31601247, 31675489]; cobalt dichloride [PMID 19320972]; cyclosporin A [PMID 27989131]; decabromodiphenyl ether [PMID 31675489]; dorsomorphin [PMID 27188386]; fulvestrant [PMID 31601247]; lead(0) [PMID 19921347]; lipopolysaccharide [PMID 35811015]; methylarsonous acid [PMID 24625837]; perfluorohexanesulfonic acid [PMID 25812627]; perfluorononanoic acid [PMID 25812627]; perfluorooctane-1-sulfonic acid [PMID 25812627]; perfluorooctanoic acid [PMID 25812627]; phenylmercury acetate [PMID 26272509, 27188386]; progesterone [PMID 17404688, 20660070].
DCHS1 is affected by sunitinib [PMID 31533062]; valproic acid [PMID 29154799]; vorinostat [PMID 27188386].